RNA(N) (cpd29558) in ModelSEED biochemistry

Formed in:
- Phosphate + RNA <=> NDP + RNA(N) (rxn49453)
Consumed in:
- ATP + RNA(N) <=> PPi + RNA(n)-3'-adenine ribonucleotide (rxn48676)
- UTP + RNA(N) <=> PPi + RNA(n)-3'-uridine ribonucleotide (rxn48932)
- NTP + RNA(N) <=> PPi + RNA (rxn49398)
- RNA(N) <=> H+ + a ribonucleoside 5'-phosphate (rxn49543)